# SLA2 (Src like adaptor 2)

Organism: Homo sapiens
Source: CollecTRI2
Regulator class: other regulator or complex
Content: signed links from curated resources and from text mining of abstracts (ExTRI2); counts in brackets are statements of an increase or a decrease

Targets with no sign in the literature, given a positive sign by the database's default rules (1):
- CD69 (CD69 molecule): TRRUST; PMID 11696592
